phosphodiesterase 11A
Class: enzyme
Family: Phosphodiesterases, 3',5'-cyclic nucleotide (PDEs)
Genes: human PDE11A; mouse Pde11a; rat Pde11a

Ligands:
Approved drug: tadalafil (inhibitor, inhibition; pIC50 6.5; human; PMID 21189023)
BC11-38 (inhibitor, inhibition; pIC50 6.5; human; PMID 22284362)